Reaction: deepoxyneoxanthin = all-trans-antheraxanthin
Mass and charge balanced.

The same reaction in each source database:
- MetaCyc: antheraxanthin <=> deepoxyneoxanthin

Names: neoxanthin synthase
EC numbers: 5.3.99.9 (neoxanthin synthase)
Source identifiers: MetaCyc RXN-23875
MetaNetX MNXR200347
